Curated chemical-gene interactions, Comparative Toxicogenomics Database
Organism: Homo sapiens

The compound results in increased expression of protein:
- FOXM1, FTH1, FTL (PMID 28289076)

The compound affects the localization of protein:
- BACH1, NFE2L2 (PMID 27277809)

Interactions in context:
- the compound promotes the reaction [NFE2L2 protein results in increased expression of FTL protein] (PMID 28289076)
- NFE2L2 protein affects the reaction [the compound results in increased expression of FTL protein] (PMID 28289076)
- the compound binds to and results in increased activity of HCAR2 protein (PMID 18722346)

Effects on cell and tissue processes:
- the compound affects the reaction [FH protein affects cell population proliferation], in Kidney, Cell Line, Tumor (PMID 28289076)

Compound: citraconic acid (MeSH C073341)
